GUSBP10 (Homo sapiens): relations recorded in Comparative Toxicogenomics Database

GUSBP10 is affected by benzo[a]pyrene [PMID 27901495]; perfluorononanoic acid [PMID 25812627]; perfluorooctane-1-sulfonic acid [PMID 25812627]; perfluorooctanoic acid [PMID 25812627].